Text mining of the figure suggests these Homo sapiens genes: TES, FER, AIP, APP
Text mining of the figure suggests these Mus musculus genes: Tes, Fer, alp, Aip, ap, App

Caption: IPA metabolic interaction network of plasma metabolites having a significant correlation with polyp counts in association with aGenotypebyDietinteraction effect. Most significant IPA metabolic interaction network for the plasma metabolites correlated with polyp counts and associated with a Genotype by Diet interaction (listed in Table and Additional file : Table S5). For metabolic pathways, an arrow pointing from node A to node B signifies that B is produced from A. The keys of molecule shapes and relationship labels show the nature of the nodes as and their relationships, respectively. Acronyms refer to relationship labels and numbers in parentheses next to them refer to the number of literature findings that support these relationships individually. Both direct (solid line) and indirect (broken line) specific relationships between the metabolites are indicated. Nodes with pink fillings represent metabolites that were significantly changed in the interaction effect and correlated with the outcome of interest. Metabolites involved in “Gastrointestinal Disease and Cancer” are circled in dark pink. Note in the top-left of the graph the presence of the hippuric acid metabolic pathway resulting from the conjugation of glycine with benzoic acid, which in turn is a conversion by-product of the L-phenylalanine metabolism.
Paper: Metabolomics of Apc Min/+  mice genetically susceptible to intestinal cancer. Jean-Eudes J Dazard, et al. BMC Syst Biol. 2014;8:72-72. PMC4099115, F4
Pathway figure: IPA metabolic interaction network of plasma metabolites having a significant correlation with polyp counts in association with aGenotypebyDietinteraction effect
